PRKAA1 (Homo sapiens): relations recorded in PhosphoSitePlus

PRKAA1 changes the state of ACACA [PMID 11052978, 14985505, 15024086, 15107497, 15371448, 15383373 and 122 more]; HDAC5 [PMID 11081517, 15728188, 16584705, 16980613, 18184930, 18332134 and 32 more]; PARP1 [PMID 10811113, 15126337, 16024610, 16380484, 17916771, 19442239 and 8 more]; RPTOR [PMID 18220336, 18439900, 18669648, 18722121, 19276368, 19369195 and 49 more]; TP53 [PMID 8327466, 9733514, 9733515, 9843217, 9925639, 10202145 and 134 more]; ULK1 [PMID 18220336, 18439900, 18669648, 19276368, 19351860, 19690332 and 75 more].
PRKAA1 controls phosphorylation of ACACA [PMID 11052978, 14985505, 15024086, 15107497, 15371448, 15383373 and 122 more]; ACACB [PMID 12068056, 12391032, 12413941, 12488245, 14532170, 15383373 and 15 more]; ACSS2 [PMID 28552616, 28820290, 31750240, 38332049]; ALDH2 [PMID 30375985]; AMOTL1 [PMID 19651622, 20363803, 22496350, 22617229, 23186163, 23312004 and 6 more]; ATG9A [PMID 21983960, 23186163, 23749302, 24719451, 25266655, 27251275]; BECN1 [PMID 19369195, 20736484, 23685627, 23878393, 24685158, 25693418 and 14 more]; BRAF [PMID 10660530, 14688280, 15302935, 17192257, 18669648, 18691976 and 33 more]; BTRC [PMID 31406304]; CCAR2 [PMID 21712546, 23186163, 23749302, 24719451, 24959379, 25159151 and 1 more]; CCNY [PMID 15302935, 18088087, 18220336, 18452278, 18578522, 18669648 and 50 more]; CD274 [PMID 20164059, 22424773, 23312004, 23911959, 24719451, 27251275 and 4 more]; CDKN1B [PMID 12042314, 14504289, 15280662, 15743786, 17053782, 17237771 and 18 more]; CFTR [PMID 1716180, 9385646, 11053017, 14602047, 15657296, 16887929 and 19 more]; CGN [PMID 16083285, 18077418, 18220336, 18669648, 19664995, 19690332 and 19 more]; CHKA [PMID 35463311]; CSNK1E [PMID 17192257, 17525164, 18220336, 18691976, 19369195, 19413330 and 12 more]; CTBP1 [PMID 12872159, 18184656, 23291169, 27251275]; CTTN [PMID 15302935, 15570572, 16674116, 16964243, 17287340, 17494752 and 59 more]; DBI [PMID 36280213]; DDIT3 [PMID 12876286, 27650555]; DNM1L [PMID 17553808, 18838687, 21646527, 23185298, 23979843, 24561342 and 48 more]; DNMT1 [PMID 28143904]; EEF2K [PMID 14709557, 22669845, 23182879]; EGFR [PMID 26143491].
PRKAA1 controls phosphorylation of EGLN1 [PMID 27251275, 35538889]; EIF2AK3 [PMID 18691976, 20068231, 21406692, 21712546, 21983960, 22424773 and 11 more]; EP300 [PMID 11020388, 11518699, 12379484, 15006641, 21940946, 22465714 and 6 more]; EPM2A [PMID 21728993]; ERBB2 [PMID 26143491]; EXO1 [PMID 18048416, 22222486, 23312004, 23749302, 24719451, 25159151 and 2 more]; EZH2 [PMID 29351847, 34489572, 34775498, 35905723]; FANCA [PMID 27449087]; FH [PMID 28628081]; FOXO1 [PMID 25065674]; FOXO3 [PMID 17711846, 22137581, 22474372, 23186163, 23312004, 23749302 and 6 more]; GAPDH [PMID 18183946, 21712546, 25814448, 26626483]; GAPVD1 [PMID 16964243, 18212344, 18220336, 18669648, 18707149, 19276368 and 38 more]; GBF1 [PMID 18063581, 19690332, 20058876, 20736484, 21983960, 23418352 and 6 more]; GFPT1 [PMID 16964243, 17941647, 18318008, 18491316, 18578522, 18669648 and 49 more]; GLI1 [PMID 26190112, 26843621, 28562331, 28735864]; GSDME [PMID 24719451, 30976076, 37460805]; GSR [PMID 31530934]; HAT1 [PMID 28143904]; HDAC5 [PMID 11081517, 15728188, 16584705, 16980613, 18184930, 18332134 and 31 more]; HIPK2 [PMID 23871434]; HNF4A [PMID 12740371, 16351573, 21598922, 28196117]; HSF1 [PMID 15760475, 16278218, 21712546, 23312004, 23749302, 23911959 and 4 more]; INSIG1 [PMID 30733434]; IRS1 [PMID 12624099, 17459875, 20135346, 20363874, 35731713].
PRKAA1 controls phosphorylation of JAK1 [PMID 27919027]; KCNA5 [PMID 30279167]; KIF4A [PMID 16565220, 16964243, 18212344, 18452278, 18669648, 19276368 and 36 more]; KLC1 [PMID 18452278, 18669648, 19276368, 19651622, 20071362, 20074060 and 24 more]; KLC2 [PMID 15302935, 18212344, 18669648, 19276368, 19413330, 19648646 and 39 more]; KPNA2 [PMID 15342649, 17919121, 27303922]; LIPE [PMID 2537200, 3345839, 15308678, 16188906, 17785468, 18398140 and 10 more]; MAPT [PMID 7706316, 8318230, 8858002, 8999860, 9062903, 9108484 and 196 more]; MCU [PMID 30858581]; MKNK1 [PMID 27413184, 28545025]; NAMPT [PMID 27251275, 36196536]; NCL [PMID 21712546, 23749302, 27251275, 31182601]; NEDD4L [PMID 21501591]; NET1 [PMID 18669648, 19690332, 21659604, 21712546, 21983960, 23186163 and 2 more]; NFE2L2 [PMID 19668370, 23312004, 23749302, 25159151, 25909891, 27251275 and 4 more]; NOS3 [PMID 10376603, 10671564, 11029403, 11292821, 11319202, 11397791 and 109 more]; PAQR3 [PMID 26834238]; PARP1 [PMID 20068231, 23186163, 23312004, 23382195, 25159151]; PDHA1 [PMID 18220336, 19276368, 19367720, 20044836, 20068231, 20164059 and 25 more]; PFKFB2 [PMID 12853467, 17924679, 18220336, 18669648, 18715874, 19276368 and 39 more]; PFKFB3 [PMID 9836440, 12065600, 15896703, 16115917, 18669648, 19276368 and 32 more]; PIAS1 [PMID 19690332, 21983960, 23749302, 24719451, 27251275, 27256105]; POU2F1 [PMID 18669648, 18691976, 20068231, 20097925, 21406692, 21712546 and 8 more]; PPP1R12C [PMID 19413330, 19648646, 21983960, 22137581, 22617229, 23186163 and 9 more]; PPP1R3C [PMID 19171932, 22424773, 22617229, 24719451, 25850435, 27251275].
PRKAA1 controls phosphorylation of PPP2R5C [PMID 19366811]; PRKAB1 [PMID 17728241, 18088087, 18669648, 18691976, 19276368, 19362540 and 37 more]; PRKN [PMID 23256036, 31358971, 37716354]; PRPS1 [PMID 20068231, 20833797, 20860994, 23312004, 29074724]; PRPS2 [PMID 20068231, 20833797, 20860994, 23312004, 29074724]; PTS [PMID 31628042]; RACK1 [PMID 26549445, 34348973]; RASAL2 [PMID 33563064]; RBBP7 [PMID 28143904]; RPTOR [PMID 18220336, 18439900, 18669648, 18722121, 19276368, 19369195 and 48 more]; RRN3 [PMID 19815529, 23186163, 28835357]; RUNX2 [PMID 12231506, 16443755, 22247071, 29988028]; SCFD1 [PMID 18669648, 18691976, 19413330, 19415658, 19651622, 19664994 and 33 more]; SCN5A [PMID 30759345]; SIRT1 [PMID 22728651, 24959379, 30517871]; SIRT2 [PMID 24446434]; SIRT7 [PMID 27511885, 28582407]; SKP2 [PMID 30413706, 33661942, 38396292]; SLC12A1 [PMID 19176702, 21321328, 30248150]; SLC12A2 [PMID 18669648, 20442269, 20686112, 21406692, 21983960, 23186163 and 4 more]; SMPD3 [PMID 23312004, 36261549]; SNX17 [PMID 18669648, 19276368, 20166139, 20363803, 20686112, 21406692 and 14 more]; SQSTM1 [PMID 21712546, 28655770]; SREBF1 [PMID 21459323, 30733434, 33675805]; SRSF1 [PMID 23186163, 32453427, 36417875].
PRKAA1 controls phosphorylation of STBD1 [PMID 20166139, 21712546, 23312004, 24275569, 24719451, 27251275 and 1 more]; STIM1 [PMID 16674116, 17137347, 18578522, 19367720, 19651622, 19690332 and 27 more]; SYK [PMID 22848421]; TBC1D1 [PMID 17995453, 20736484, 21722762, 22115753, 22322096, 22424773 and 21 more]; TET2 [PMID 18669648, 19690332, 21659604, 21712546, 23186163, 23749302 and 6 more]; TNNI3 [PMID 8543035, 11121119, 15134451, 18445579, 19366211, 20079747 and 21 more]; TP53 [PMID 8327466, 9733514, 9733515, 9843217, 9925639, 10202145 and 128 more]; TP53BP1 [PMID 17287340, 18452278, 20815410, 21413766, 21712546, 21983960 and 14 more]; TP73 [PMID 24874608]; TSC2 [PMID 14651849, 15647351, 15780592, 15963462, 17097148, 17277771 and 24 more]; TXNIP [PMID 23453806]; ULK1 [PMID 18220336, 18669648, 19276368, 19351860, 19690332, 20068231 and 61 more]; UMPS [PMID 18669648, 20068231, 21406692, 21659604, 21712546, 21983960 and 9 more]; USP10 [PMID 21983960, 23186163, 23749302, 26876938]; VASP [PMID 8182057, 14679200, 17082196, 18637808, 20463151, 20736484 and 4 more]; YAP1 [PMID 16674116, 18452278, 18491316, 18669648, 18707149, 19141641 and 38 more]; ZDHHC13 [PMID 36701140]; ZNF692 [PMID 17097062].
PRKAA1 has its phosphorylation controlled by AKT1 [PMID 16083285, 18088087, 18669648, 18691976, 19369195, 19376078 and 22 more]; BRSK1 [PMID 12391032, 12944390, 14511394, 14532170, 14614828, 14985505 and 110 more]; BRSK2 [PMID 12391032, 12944390, 14511394, 14532170, 14614828, 14985505 and 110 more]; CAMK2B [PMID 12391032, 12944390, 14511394, 14532170, 14614828, 14985505 and 110 more]; CAMKK1 [PMID 12391032, 12944390, 14511394, 14532170, 14614828, 14985505 and 110 more]; CAMKK2 [PMID 8779952, 11018120, 11797013, 12391032, 12944390, 14511394 and 119 more]; GSK3A [PMID 18669648, 18691976, 19369195, 19690332, 20071362, 20097925 and 16 more]; GSK3B [PMID 18669648, 18691976, 19369195, 19376078, 19690332, 20071362 and 19 more]; MAP3K11 [PMID 12391032, 12944390, 14511394, 14532170, 14614828, 14985505 and 110 more]; PIM2 [PMID 19369195, 27251275, 31358902]; PRKCA [PMID 16083285, 18088087, 18669648, 18691976, 19369195, 19376078 and 21 more]; PRKCB [PMID 16083285, 18088087, 18669648, 18691976, 19369195, 19376078 and 21 more]; STK11 [PMID 8779952, 11018120, 11797013, 12391032, 12944390, 14511394 and 119 more]; STK24 [PMID 12391032, 12944390, 14511394, 14532170, 14614828, 14985505 and 110 more]; STK26 [PMID 12391032, 12944390, 14511394, 14532170, 14614828, 14985505 and 110 more]; STK3 [PMID 12391032, 12944390, 14511394, 14532170, 14614828, 14985505 and 110 more]; STK4 [PMID 12391032, 12944390, 14511394, 14532170, 14614828, 14985505 and 110 more].